# Haem oxygenase
Class: enzyme

Members:
Haem oxygenase 1: HMOX1 (heme oxygenase 1)
Haem oxygenase 2: HMOX2 (heme oxygenase 2)